BIA 3-335
Mus musculus, Comparative Toxicogenomics Database, MeSH C466310

BIA 3-335 results in decreased activity of protein:
- Comt (PMID 15566291)
